SPTSSB, serine palmitoyltransferase, small subunit B (Homo sapiens)
============================================================

Lipid-related gene in the LIPID MAPS Proteome Database (LMP012370). Gene ID 165679. UniProt Q8NFR3.

Synonyms: ADMP; SSSPTB; C3orf57;
Map Location: 3q26.1
Summary: Serine palmitoyltransferase (SPT; EC 2.3.1.50) catalyzes the first committed and rate-limiting step in sphingolipid biosynthesis. SSSPTB is a small SPT subunit that stimulates SPT activity and confers acyl-CoA preference to the SPT catalytic heterodimer of SPTLC1 (MIM 605712) and either SPTLC2 (MIM 605713) or SPTLC3 (MIM 611120) (Han et al., 2009 [PubMed 19416851]).[supplied by OMIM, Nov 2010]
Function: Stimulates the activity of serine palmitoyltransferase (SPT). The composition of the serine palmitoyltransferase (SPT) complex determines the substrate preference, complexes with this subunit showing a clear preference for longer acyl-CoAs. The SPTLC1-SPTLC2-SPTSSB complex shows a strong preference for C18-CoA substrate, while the SPTLC1-SPTLC3-SPTSSB isozyme displays an ability to use a broader range of acyl-CoAs, without apparent preference. May play a role in signal transduction
Induction: Expression is suppressed by androgens in the androgen- sensitive LNCaP cell line
Pathway: Lipid metabolism; sphingolipid metabolism.
Similarity: Belongs to the SPTSS family. SPTSSB subfamily
Subcellular Location: Endoplasmic reticulum membrane {ECO:0000305}; Multi-pass membrane protein
Subunit: Interacts with SPTLC1; the interaction is direct. Component of the serine palmitoyltransferase (SPT) complex, composed of SPTLC1, either SPTLC2 or SPTLC3, and either SPTSSA or SPTSSB
Tissue Specificity: Expression is seen predominantly in the prostate epithelium with weaker expression in the fibroblasts and endothelial cells
GO process: sphingolipid biosynthetic process (TAS)
GO component: integral component of membrane (IEA); serine C-palmitoyltransferase complex (IDA)
Domains: Small subunit of serine palmitoyltransferase-like